candesartan
Homo sapiens, Comparative Toxicogenomics Database, MeSH C081643

Candesartan results in decreased expression of:
- CXCL8, VEGFA (PMID 16675585)
- ADIPOQ (PMID 17483542)
- LEP (PMID 19059660)

Candesartan results in decreased expression of protein:
- CYBA, NOX4 (PMID 18551021)
- CD40LG (PMID 16443859)
- CRP (PMID 14620923)

Candesartan results in decreased activity of protein:
- CA1 (PMID 11196069)
- REN (PMID 18679781)

Candesartan results in increased expression of:
- ADIPOQ (PMID 17483542)

Candesartan results in increased expression of protein:
- ADIPOQ (PMID 16443859)

Candesartan results in increased expression of mRNA:
- CD36 (PMID 22124178)

Interactions in context:
- [candesartan co-treated with Fenofibrate] results in increased expression of ADIPOQ protein (PMID 16443859)
- candesartan promotes the reaction [Ramipril results in increased expression of ADIPOQ] (PMID 17483542)
- Ramipril promotes the reaction [candesartan results in increased expression of ADIPOQ] (PMID 17483542)
- candesartan inhibits the reaction [[AGT co-treated with REN] results in increased abundance of Aldosterone] (PMID 18679781)
- candesartan inhibits the reaction [AGT protein results in increased chemical synthesis of Nitric Oxide] (PMID 18551021)
- candesartan inhibits the reaction [AGT protein results in increased chemical synthesis of Reactive Oxygen Species] (PMID 18551021)
- candesartan binds to and results in decreased activity of AGTR1 protein (PMID 21474964)
- [PD 123319 binds to and results in decreased activity of AGTR2 protein] inhibits the reaction [candesartan results in increased expression of NOS3 protein] (PMID 18551021)
- T 0070907 inhibits the reaction [candesartan results in increased expression of CD36 mRNA] (PMID 22124178)
- candesartan promotes the reaction [Fenofibrate results in decreased expression of CD40LG protein] (PMID 16443859)
- Fenofibrate promotes the reaction [candesartan results in decreased expression of CD40LG protein] (PMID 16443859)
- candesartan promotes the reaction [Fenofibrate results in decreased expression of CRP protein] (PMID 16443859)
- Fenofibrate promotes the reaction [candesartan results in decreased expression of CRP protein] (PMID 16443859)
- CYP11B2 protein polymorphism affects the susceptibility to candesartan (PMID 12065207)
- candesartan promotes the reaction [Ramipril results in increased expression of LEP] (PMID 17483542)
- Ramipril promotes the reaction [candesartan results in increased expression of LEP] (PMID 17483542)
- candesartan inhibits the reaction [SLC22A9 protein results in increased uptake of estrone sulfate] (PMID 17132213)
- candesartan inhibits the reaction [Lipopolysaccharides results in increased expression of TNF mRNA] (PMID 22124178)
- candesartan inhibits the reaction [Lipopolysaccharides results in increased secretion of TNF protein] (PMID 22124178)
- T 0070907 inhibits the reaction [candesartan inhibits the reaction [Lipopolysaccharides results in increased expression of TNF mRNA]] (PMID 22124178)
- candesartan inhibits the reaction [VEGFA protein results in increased expression of VEGFA mRNA] (PMID 16202860, 16202860)

Effects on cell and tissue processes:
- candesartan results in decreased cell population proliferation (PMID 16675585)
- candesartan affects glomerular filtration, in Kidney (PMID 15361886)
- candesartan affects regulation of blood pressure, in Cardiovascular System (PMID 19059660)
- candesartan promotes the reaction [Fenofibrate results in decreased regulation of blood pressure], in Cardiovascular System (PMID 16443859)
- candesartan promotes the reaction [Ramipril results in decreased regulation of blood pressure], in Cardiovascular System (PMID 17483542)
- candesartan results in decreased regulation of blood pressure, in Cardiovascular System (PMID 11196069, 11576357, 11724639)
- Fenofibrate promotes the reaction [candesartan results in decreased regulation of blood pressure], in Cardiovascular System (PMID 16443859)
- Ramipril promotes the reaction [candesartan results in decreased regulation of blood pressure], in Cardiovascular System (PMID 17483542)
- candesartan results in decreased response to oxidative stress (PMID 14620923)
- candesartan inhibits the reaction [AGT protein results in increased vasoconstriction], in Kidney (PMID 12361194)
- candesartan results in increased vasodilation, in Radial Artery (PMID 12654707)
- icatibant inhibits the reaction [candesartan results in increased vasodilation], in Radial Artery (PMID 12654707)
